AKAP8: innate immunity interactions
Curated in InnateDB. Organism: Homo sapiens.

AKAP8 interacts with ELAVL1 (physical association; AKAP8 rna). anti bait coimmunoprecipitation, epithelial cell, cervical cancer cell line, PMID 19322201
BMI1 interacts with AKAP8 (physical association). coimmunoprecipitation, epithelial cell, prostate gland, PMID 24457600; affinity chromatography technology, PMID 24457600
EZH2 interacts with AKAP8 (physical association). anti bait coimmunoprecipitation, epithelial cell, prostate gland, PMID 24457600; affinity chromatography technology, PMID 24457600
RNF2 interacts with AKAP8 (physical association). anti bait coimmunoprecipitation, epithelial cell, prostate gland, PMID 24457600; affinity chromatography technology, PMID 24457600